TCA cycle and deficiency of pyruvate dehydrogenase complex (PDHc)
Bombyx mori pathway, WikiPathways WP5627
Classified as: citric acid cycle pathway; disease pathway; pyruvate decarboxylase deficiency pathway

When transported into the inner mitochondrial matrix, pyruvate encounters two principal metabolizing enzymes: pyruvate carboxylase, PC (a gluconeogenic enzyme) and pyruvate dehydrogenase (PDH), the first enzyme of the PDH complex (PDHc). With a high cell-energy charge, co-enzyme A (CoA) is highly acylated, principally as acetyl-CoA, and able to obligately activate pyruvate carboxylase, directing pyruvate toward gluconeogenesis. When the energy charge is low, CoA is not acylated, therefore, pyruvate carboxylase is inactive, and pyruvate is preferentially metabolized via the PDHc and the TCA cycle to CO2 and H2O. The acetyl-CoA produced by the PDHc enters the TCA cycle and the reduced electron carriers (NADH and FADH2) that are generated during the oxidative reactions can then be used to drive ATP synthesis via oxidative phosphorylation.
Description source: The Medical Biochemistryp Page.

The original pathway (https://www.wikipathways.org/pathways/WP2453) was lifted into Bombyx mori.

Interactions (the order is not curated; it follows the arrows of the diagram):
1. (S)-Malate <-> Fumarate (catalysed by FH)
2. (S)-Malate <-> Oxaloacetate (catalysed by MDH1)
3. Fumarate <-> Succinate (catalysed by SDHA)
4. Oxaloacetate -> Phosphoenol- pyruvate (catalysed by PCK1)
5. Phosphoenol- pyruvate -> [Glycolysis] (dashed line)
6. [Glycolysis] -> Pyruvate (dashed line)
7. Pyruvate -> Oxaloacetate (catalysed by PC)
8. Pyruvate -> 2-Hydroxy-ethyl- ThPP (catalysed by PDHA1)
9. 2-Hydroxy-ethyl- ThPP -> S-Acetyldihydro- lipoamide-E (catalysed by PDHA1)
10. S-Acetyldihydro- lipoamide-E <-> Acetyl-CoA (catalysed by DLAT)
11. PDHA1 -> ThPP
12. ThPP -> PDHA1
13. DLST -> Dihydro- lipoamide-E
14. Dihydro- lipoamide-E <-> Lipoamide-E (catalysed by DLD)
15. Lipoamide-E -> OGDH
16. OGDH -> ThPP
17. ThPP -> OGDH
18. S-Succinyl- dihydrolipoamide-E <-> Succinoyl-CoA (catalysed by DLST)
19. S-Succinyl- dihydrolipoamide-E <-> 3-carboxy-1- hydroxypropyl-ThPP (catalysed by OGDH)
20. Succinoyl-CoA <-> Succinate (catalysed by SUCLG2)
21. Citrate <-> Oxaloacetate (also taking part, side not shown in the drawing: Acetyl-CoA; catalysed by (ACLY, CS))
22. Citrate <-> Isocitrate (catalysed by ACO1)
23. Isocitrate <-> Oxalosuccinate (catalysed by IDH1)
24. Isocitrate is linked to 2-Oxo-glutarate (catalysed by IDH3A)
25. Oxalosuccinate <-> 2-Oxo-glutarate (catalysed by IDH1)
26. 2-Oxo-glutarate <-> 3-carboxy-1- hydroxypropyl-ThPP (catalysed by OGDH)
27. DLAT -> Dihydro- lipoamide-E
28. Lipoamide-E -> PDHA1

Metabolites: ThPP, Pyruvate, Isocitrate, Acetyl-CoA, 2-Hydroxy-ethyl- ThPP, Oxalosuccinate, Citrate, Succinate, Oxaloacetate, Dihydro- lipoamide-E, Lipoamide-E, 3-carboxy-1- hydroxypropyl-ThPP, Succinoyl-CoA, Phosphoenol- pyruvate, (S)-Malate, 2-Oxo-glutarate, S-Succinyl- dihydrolipoamide-E, Fumarate, S-Acetyldihydro- lipoamide-E

Linked pathways: Glycolysis
References:
- Hidemasa Bono et al. (2022) Systematic Functional Annotation Workflow for Insects. Insects. DOI 10.3390/insects13070586